Curated chemical-gene interactions, Comparative Toxicogenomics Database
Organism: Homo sapiens

Interactions in context:
- the compound inhibits the reaction [GRP protein results in increased cleavage of and results in increased secretion of AREG protein] (PMID 15342401)
- the compound inhibits the reaction [GRP protein results in increased phosphorylation of EGFR protein] (PMID 15342401)
- the compound inhibits the reaction [GRP protein results in increased cleavage of and results in increased secretion of TGFA protein] (PMID 15342401)
- the compound inhibits the reaction [GRP protein results in increased phosphorylation of and results in increased activity of MAPK1 protein] (PMID 15342401)
- the compound inhibits the reaction [GRP protein results in increased phosphorylation of and results in increased activity of MAPK3 protein] (PMID 15342401)

Compound: A 419259 (MeSH C469552)
